Candidate Homo sapiens genes, from OCR of the figure and alias matching: VAV2, PDK1, LATS2, LATS1, MST1, SAV1

Caption: Intracellular signaling regulation of the ECM signal transmission. The extracellular matrix (ECM) conveys signals into cells via focal adhesions, initially phosphorylating FAK at the Y397 site. Assisted by Src family kinases (SFKs), FAK is further phosphorylated at the Y576 and Y577 sites, leading to its full activation. Activated FAK then phosphorylates guanine nucleotide exchange factors (GEFs), VAV2, and GTPase-activating proteins (GAPs), thereby activating Rho GTPases, which remodel the cytoskeleton and inhibit fiber polymerization, ultimately regulating the activity of the Hippo signaling pathway within the cell. Besides, ECM can activate the PI3K/Akt signaling pathway by releasing stored growth factors that bind to receptor tyrosine kinases (RTKs) on the cell membrane. Akt influence protein expression through the mTORC1 pathway, leading to an increased LATS1/2 expression, which ultimately inhibits the nuclear translocation of YAP/TAZ. Conversely, when Akt phosphorylates and inhibits GSK3β, the reduction of YAP/TAZ phosphorylation allows them to evade 14-3-3 protein binding, facilitating their entry into the nucleus to perform functions, which highlights the dynamic and complex nature of biological systems. Created with BioRender.com
Paper: The Hippo Pathway in Breast Cancer: The Extracellular Matrix and Hypoxia. Hanyu Yang, et al. Int J Mol Sci. 2024 Dec;25(23). PMC11641605, F3
Pathway figure: Intracellular signaling regulation of the ECM signal transmission
